Possible Homo sapiens genes, matched automatically to the figure's text: BACE1, APP, CAT, BCHE, ACHE

Caption: Phytosterols exert a multitarget approach to ameliorate symptoms of AD. (A) Some prevent amyloid-beta aggregation by inhibiting cleavage of the amyloid precursor protein (APP) by β-secretase (BACE-I). This causes a shift in the non-amyloidogenic pathway and reduces the levels of Aβ produced. (B) Aβ can self-aggregate to form oligomers and eventually amyloid plaques. Some phytosterols are able to inhibit the formation of amyloid plaques by binding to Aβ, inhibiting aggregation, and thereby promoting the formation of nontoxic oligomers. Toxic Aβ monomers and oligomers have been shown to induce microglial activation and proliferation. Activated microglia secrete pro-inflammatory cytokines such as IL-1β and IL-6. (C) Some phytosterols have been shown to reduce the levels of these cytokines. Some phytosterols reduce oxidative stress by increasing the levels of antioxidant enzymes and reducing lipid peroxidation. (D) Acetylcholine (ACh), a neurotransmitter essential for processing memory and learning, is decreased in both concentration and function in AD. Decreased levels of ACh can be restored by anticholinesterase activity of various phytosterols. (E) ROS irreversibly oxidize DNA and are important mediators of Aβ-induced neuronal cell death in the development of AD. Abbreviations: APP: Amyloid Precursor Protein; AChE: Acetyl Cholinesterase Enzyme; BACE 1: Beta-Secretase 1; BChE: Butyl Cholinesterase Enzyme; Bcl-2: B-Cell Lymphoma 2; CAT: Catalase; GPX: Glutathione Peroxidase; HO 1: Heme Oxygenase; ROS: Reactive Oxygen Species; SOD: Superoxide Dismutase.
Paper: Phytosterols: Potential Metabolic Modulators in Neurodegenerative Diseases. Niti Sharma, et al. Int J Mol Sci. 2021 Nov;22(22):12255. PMC8618769, F5
Pathway figure: Phytosterols: Potential Metabolic Modulators in Neurodegenerative Diseases
